Reaction: 1,4-naphthoquinone + CO2 = 1,4-dihydroxy-2-naphthoate
Not balanced or not checked.
Compounds:
- 1,4-naphthoquinone (MNXM1363365; chebi:27418), C10H6O2, charge 0, SMILES O=C1C=CC(=O)C2=CC=CC=C12
- CO2 (MNXM13; chebi:16526), CO2, charge 0, SMILES O=C=O
- 1,4-dihydroxy-2-naphthoate (MNXM552; chebi:11173), C11H7O4, charge -1, SMILES O=C([O-])C1=C(O)C2=C(C=CC=C2)C(O)=C1

The same reaction in each source database:
- ModelSEED: 1-4-Dihydroxy-2-naphthoate = CO2 + H+ + 1,4-Naphthoquinone

Names: RXN-9098.c

Source identifiers: ModelSEED rxn25368
MetaNetX MNXR177409
